Organism: Homo sapiens

## Subunits
Axin-1 (AXIN1, UniProt O15169). Component of the beta-catenin destruction complex required for regulating CTNNB1 levels through phosphorylation and ubiquitination, and modulating Wnt-signaling. Controls dorsoventral patterning via two opposing effects; down-regulates CTNNB1 to inhibit the Wnt signaling pathway and ventralize embryos, but also dorsalizes embryos by activating a Wnt-independent JNK signaling pathway. In Wnt signaling, probably facilitates the phosphorylation of CTNNB1 and APC by GSK3B. Likely to function as a tumor suppressor. Facilitates the phosphorylation of TP53 by HIPK2 upon ultraviolet irradiation. Enhances TGF-beta signaling by recruiting the RNF111 E3 ubiquitin ligase and promoting the degradation of inhibitory SMAD7. Also component of the AXIN1-HIPK2-TP53 complex which controls cell growth, apoptosis and development.
Dixin (DIXDC1, UniProt Q155Q3). Positive effector of the Wnt signaling pathway; activates WNT3A signaling via DVL2. Regulates JNK activation by AXIN1 and DVL2.
Mitogen-activated protein kinase kinase kinase 4 (MAP3K4, UniProt Q9Y6R4), EC 2.7.11.25. Component of a protein kinase signal transduction cascade. Activates the CSBP2, P38 and JNK MAPK pathways, but not the ERK pathway. Specifically phosphorylates and activates MAP2K4 and MAP2K6

Enzyme or complex: AXIN-MEKK4-CCD1 complex